thiolactomycin biosynthetic gene cluster from Lentzea sp. ATCC 31319 (MIBiG BGC0001353)

Organism: Lentzea sp. ATCC 31319 (NCBI taxon 1718437)
Biosynthetic class: NRPS, Type I; PKS
Locus: LN879412.1
Annotation: completeness unknown, quality questionable, entry retired (Entry is spread over multiple contigs).

Compounds
- thiolactomycin: C11H14O2S, 210.0715 Da; SMILES C\C(C=C)=C/[C@@]1(C)SC(=O)C(C)=C1O

Sulfur insertion is performed by tlmJ/S genes located on LN879413.1

References: doi:10.1039/C5SC03059e